Reaction: SGFRK(DNP)-NH2 + ABZ-LYQPPQTSITSAVLQ = ABZ-LYQPPQTSITSAVLQSGFRK(DNP)-NH2 + H2O
Not balanced or not checked.
Compounds:
- SGFRK(DNP)-NH2 (MNXM1137571; sabiorkM:32426)
- ABZ-LYQPPQTSITSAVLQ (MNXM1137582; sabiorkM:32440)
- ABZ-LYQPPQTSITSAVLQSGFRK(DNP)-NH2 (MNXM1137583; sabiorkM:32441)
- H2O (WATER; mnx:WATER), H2O, charge 0, SMILES [H]O[H]

The same reaction in each source database:
- SABIO-RK: H2O + ABZ-LYQPPQTSITSAVLQSGFRK(DNP)-NH2 = SGFRK(DNP)-NH2 + ABZ-LYQPPQTSITSAVLQ

Names: SARS coronavirus main proteinase
EC numbers: 3.4.22.69 (SARS coronavirus main proteinase)
Source identifiers: SABIO-RK 15942
MetaNetX MNXR195302
